Ortholog: gap junction alpha-6 protein
KEGG ortholog K07615
Symbol: GJA6, CX33
